dcc (ZFIN:ZDB-GENE-011101-2)
Organism: Danio rerio
Type: Gene Ontology causal activity model

Annotated activities:
- dcc acts causally upstream of or within axon regeneration [mutant phenotype: PMID 25355219]
- dcc acts causally upstream of or within axon guidance [mutant phenotype: PMID 25355219]
- dcc acts causally upstream of or within anterior/posterior axon guidance [genetic interaction: PMID 19605629]
- dcc acts causally upstream of or within regulation of axon extension [mutant phenotype: PMID 22606267]
- dcc acts causally upstream of or within central nervous system projection neuron axonogenesis [mutant phenotype: PMID 22956848]
- dcc acts causally upstream of or within anterior commissure morphogenesis [mutant phenotype: PMID 22956848]
- dcc acts causally upstream of or within neuron fate specification [mutant phenotype: PMID 22003409]
- dcc acts causally upstream of or within dendrite development [mutant phenotype: PMID 17182783]
- dcc acts causally upstream of or within olfactory bulb axon guidance [mutant phenotype: PMID 22457493]
- dcc acts causally upstream of or within axon extension involved in axon guidance [mutant phenotype: PMID 27955617]
- dcc has netrin receptor activity involved in chemoattraction [genetic interaction: PMID 19605629]